Estimated Carbon Flux Distribution through Central Metabolism for Intracellular M. tuberculosisArrows point in the net flux direction, and the width of each line is proportional to the underlying flux value
13C-Flux Spectral Analysis of Host-Pathogen Metabolism Reveals a Mixed Diet for Intracellular Mycobacterium tuberculosis. Dany J.V. Beste, et al. Chem Biol. 2013 Aug 22;20(8):1012-1021. PMC3752972, F3

Estimated Carbon Flux Distribution through Central Metabolism for Intracellular M. tuberculosisArrows point in the net flux direction, and the width of each line is proportional to the underlying flux value. Glycolysis/gluconeogenesis (TCA), oxidative pentose phosphate pathway (EMP), tricarboxylic acid cycle (TCA), anaplerotic reactions (ANA). Standard abbreviations are used for the amino acids. Metabolite abbreviations: ACCOA, acetyl-CoA; ACE, acetate; CHO, chorismate; E4P, d-erythrose 4-phosphate; F6P, d-fructose 6-phosphate; FBP, d-fructose 1,6-bisphosphate; FUM, fumarate; G6P, d-glucose 6-phosphate; GA3P, glyceraldehyde 3-phosphate; GLX, glyoxylate; GLYC, glycerol; ICIT, isocitrate/citrate; KIV, 2-oxoisovalerate; MALOAA, l-malate-oxaloacetate; OXG, 2-oxoglutarate; R5P,α-d-ribose 5-phosphate/l-ribulose 5-phosphate/l-xylulose 5-phosphate; PEP, phosphoenolpyruvate; PGA, 2-phospho-d-glycerate/3-phospho-d-glycerate; PYR, pyruvate; S7P, sedoheptulose 7-phosphate; SUC, succinate; SUCCOA, succinyl-CoA. Enzyme abbreviations: CS, citrate synthase; ENO, enolase; FBA, fructose-bisphosphate adolase; FBP, fructose-bisphosphatase; FUM:fumurase; GAPA, glyceraldehyde 3-phosphate dehydrogenase; GND, 6-phosphogluconate dehydrogenase; ICL, isocitrate lyase; ICDH, isocitrate dehydrogenase NADP-dependent; KOR/KGD, α-ketoglutarate ferredoxin oxidoreductase/α-ketoglutarate decarboxylase; MEZ/PCA, malic enzyme/pyruvate carboxylase: MDH, malate dehydrogenase; MS, malate synthase; PCK, phosphoenolpyruvate carboxykinase; PDH, pyruvate dehydrogenase; PGI, glucose phosphate isomerase; PYK, pyruvate kinase; SDH, succinate dehydrogenase; SCS, Succinyl CoA synthetase; TAL, transaldolase; TKT1/2, transketolase. Import from the macrophage is denoted as [mac], and export to biomass is labeled _bm.
